MNXR123394: reaction in the MetaNetX namespace

Reaction: a 5-(carboxymethoxy)uridine34 in tRNA + S-adenosyl-L-methionine = a 5-(methoxycarbonylmethoxy)uridine34 in tRNA + S-adenosyl-L-homocysteine
Mass and charge balanced.
Compounds:
- a 5-(carboxymethoxy)uridine34 in tRNA (MNXM1101023; metacycM:5-oxyacetylU34-tRNA), C11H11N2O15P2*2, charge -3, SMILES [*]OP(=O)([O-])OC[C@H]1O[C@@H](N2C=C(OCC(=O)[O-])C(=O)NC2=O)[C@H](O)[C@@H]1OP(=O)([O-])O[*]
- S-adenosyl-L-methionine (MNXM1363767; chebi:59789), C15H23N6O5S, charge 1, SMILES C[S+](CC[C@H]([NH3+])C(=O)[O-])C[C@H]1O[C@@H](N2C=NC3=C2N=CN=C3N)[C@H](O)[C@@H]1O
- a 5-(methoxycarbonylmethoxy)uridine34 in tRNA (MNXM1101097; metacycM:5-methoxycarbonylmethoxyU34-tRNA), C12H14N2O15P2*2, charge -2, SMILES [*]OP(=O)([O-])OC[C@H]1O[C@@H](N2C=C(OCC(=O)OC)C(=O)NC2=O)[C@H](O)[C@@H]1OP(=O)([O-])O[*]
- S-adenosyl-L-homocysteine (MNXM1102167; chebi:57856), C14H20N6O5S, charge 0, SMILES NC1=NC=NC2=C1N=CN2[C@@H]1O[C@H](CSCC[C@H]([NH3+])C(=O)[O-])[C@@H](O)[C@H]1O
EC numbers: 2.1.1.M28

The same reaction in each source database:
- MetaCyc RXN0-7167: S-adenosyl-L-methionine + a 5-(carboxymethoxy)uridine34 in tRNA => S-adenosyl-L-homocysteine + a 5-(methoxycarbonylmethoxy)uridine34 in tRNA
- ModelSEED rxn44790: S-Adenosyl-L-methionine + 5-oxyacetylU34-tRNA = S-Adenosyl-homocysteine + 5-methoxycarbonylmethoxyU34-tRNA
